MNXR171353: reaction in the MetaNetX namespace

Reaction: alpha-maltotetraose (MNXM1104617) + O2 (MNXM735438) = H2O2 (MNXM732620) + D-maltotetraono-1,5-lactone (MNXM747017)
Mass and charge balanced.
Compounds:
- alpha-maltotetraose (MNXM1104617; chebi:61988), C24H42O21, charge 0, SMILES OC[C@H]1O[C@H](O[C@H]2[C@H](O)[C@@H](O)[C@@H](O[C@H]3[C@H](O)[C@@H](O)[C@@H](O[C@H]4[C@H](O)[C@@H](O)[C@@H](O)O[C@@H]4CO)O[C@@H]3CO)O[C@@H]2CO)[C@H](O)[C@@H](O)[C@@H]1O
- O2 (MNXM735438; chebi:15379), O2, charge 0, SMILES O=O
- H2O2 (MNXM732620; chebi:16240), H2O2, charge 0, SMILES [H]OO[H]
- D-maltotetraono-1,5-lactone (MNXM747017; chebi:143185), C24H40O21, charge 0, SMILES O=C1O[C@H](CO)[C@@H](O[C@H]2O[C@H](CO)[C@@H](O[C@H]3O[C@H](CO)[C@@H](O[C@H]4O[C@H](CO)[C@@H](O)[C@H](O)[C@H]4O)[C@H](O)[C@H]3O)[C@H](O)[C@H]2O)[C@H](O)[C@H]1O

The same reaction in each source database:
- Rhea 59676: D-maltotetraose + O2 = D-maltotetraono-1,5-lactone + H2O2
